Enzyme class EC 5.3.4.-: Isomerases > Intramolecular oxidoreductases > Transposing S-S bonds

Members:

- EC 5.3.4.1: protein disulfide-isomerase. Catalyzes the rearrangement of -S-S- bonds in proteins
